L-phenylalanine biosynthesis I (MetaCyc pathway)

3 reactions in ModelSEED biochemistry, ordered through shared intermediates.

1. 2-Oxoglutarate + L-Phenylalanine <=> L-Glutamate + Phenylpyruvate
  L-Phenylalanine:2-oxoglutarate aminotransferase, rxn00493; EC 2.6.1.1, 2.6.1.5, 2.6.1.57, 2.6.1.58, 2.6.1.9; dG'0 -0.0 +/- 0.0 kcal/mol (openTECR)
2. Chorismate => Prephenate
  Chorismate pyruvatemutase, rxn01256; EC 5.4.99.5
3. H+ + Prephenate => H2O + CO2 + Phenylpyruvate
  prephenate hydro-lyase (decarboxylating; phenylpyruvate-forming), rxn01000; EC 4.2.1.51, 4.2.1.91

Classes: L-phenylalanine Biosynthesis; Proteinogenic Amino Acid Biosynthesis; Amino Acid Biosynthesis

Contained in: superpathway of L-phenylalanine biosynthesis; superpathway of aromatic amino acid biosynthesis; superpathway of chorismate metabolism